Mechanisms of GSNOR-inhibitors mediated rescue of F508del-CFTR to the PM
Adapting Proteostasis and Autophagy for Controlling the Pathogenesis of Cystic Fibrosis Lung Disease. Manish Bodas, et al. Front Pharmacol. 2019;10:20. PMC6367269, F2

Mechanisms of GSNOR-inhibitors mediated rescue of F508del-CFTR to the PM. Molecular chaperones such as Hsp70Hsp90 organizing protein (HOP) regulate CFTR biogenesis and proper trafficking to the PM. In the ER, association of HOP with F508del-CFTR leads to its degradation via the ER-associated proteasomal pathway. S-nitrosoglutathione (GSNO), a cellular nitric oxide (NO) donor, modulates the function of HOP by its S-nitrosation. In the absence of a functional CFTR, cellular GSNO levels are low, which results in decreased S-nitrosation of HOP, which promotes proteasome mediated degradation of F508del-CFTR. The cellular levels of GSNO are tightly regulated by the enzyme, GSNO-reductase (GSNOR), which mediates the catabolism of GSNO. Pharmacological inhibition of GSNOR using N6022 or N91115 increases GSNO levels that leads to increased S-nitrosation of HOP. It is believed that an increase in HOP S-nitrosation hampers its association with F508del-CFTR, thereby allowing the forward trafficking and maturation of F508del-CFTR. Moreover, recent studies from our group also indicate that GSNO augmentation using N6022 can control the elevated ROS levels and thus correct the ROS-mediated autophagy flux impairment in CF.
